EC 2.5.1.72: quinolinate synthase (BRENDA)
Synonyms: Fe4S4 quinolinate synthase, NadA, Old5, PfQS, quinolinate synthetase, SufE3, TM_1644
BRENDA pathways: NAD metabolism
KEGG pathways: Nicotinate and nicotinamide metabolism
MetaCyc pathways: NAD de novo biosynthesis I; NAD de novo biosynthesis III; NAD de novo biosynthesis IV (anaerobic); nicotine biosynthesis; superpathway of nicotine biosynthesis

Katoh, A.; Uenohara, K.; Akita, M.; Hashimoto, T. Early steps in the biosynthesis of NAD in Arabidopsis start with aspartate and occur in the plastid (2006), Plant Physiol., 141, 851-857.
Organisms: Arabidopsis thaliana
Localisation: plastid
Variants: functional complementation of a corresponding Escherichia coli mutant. Gene disruption in Arabidospis thaliana is embryo-lethal

Gardner, P.R.; Fridovich, I. Quinolinate synthetase: the oxygen-sensitive site of de novo NAD(P)+ biosynthesis (1991), Arch. Biochem. Biophys., 284, 106-111.
Organisms: Escherichia coli
Cofactors: iron-sulfur centre (sequence contains a Cys-W-X-Cys-Y-Z-Cys sequence characteristic for (Fe-S)4-containing proteins. Enzyme is inhibited by Fe(II)-chelating agents)
Metals and ions: Iron (sequence contains a Cys-W-X-Cys-Y-Z-Cys sequence characteristic for (Fe-S)4-containing proteins. Enzyme is inhibited by Fe(II)-chelating agents)
Inhibitors (-): 1,10-phenanthroline (inhibits reactivation of O2-inactivated enzyme); 2,2'-dipyridyl (inhibits reactivation of O2-inactivated enzyme); H2O2 (1 mM, inactivation); O2 (the activity of the enzyme within Escherichia coli is diminished by exposure of the cells to 4.2 atm O2, while the activity in extracts is rapidly decreased by 0.2 atm O2. Inactivation in extracts can be gradually reversed during anaerobic incubation, but is blocked by alpha, alpha'-dipyridyl or by 1,10-phenanthroline); paraquat (inactivation)
Renaturation: O2-dependent inactivation inactivation in extracts can be gradually reversed during anaerobic incubation, but is blocked by 2,2'-dipyridyl or by 1,10-phenanthroline

Saunders, A.H.; Griffiths, A.E.; Lee, K.H.; Cicchillo, R.M.; Tu, L.; Stromberg, J.A.; Krebs, C.; Booker, S.J. Characterization of quinolinate synthases from Escherichia coli, Mycobacterium tuberculosis, and Pyrococcus horikoshii indicates that [4Fe-4S] clusters are common cofactors throughout this class of enzymes (2008), Biochemistry, 47, 10999-11012.
Organisms: Escherichia coli, Mycobacterium tuberculosis, Pyrococcus horikoshii
Substrates and products: dihydroxyacetone phosphate + iminoaspartate -> ? + H2O + phosphate [Escherichia coli, Mycobacterium tuberculosis, Pyrococcus horikoshii]
Cofactors: iron-sulfur centre (protein contains a [4Fe-4S] cluster absolutely required for activity) [Escherichia coli, Mycobacterium tuberculosis, Pyrococcus horikoshii]
Metals and ions: Iron (protein contains a [4Fe-4S] cluster absolutely required for activity) [Mycobacterium tuberculosis, Pyrococcus horikoshii]; Iron (protein contains a [4Fe-4S] cluster absolutely required for activity. 3 iron ions per polypeptide) [Escherichia coli]
Variants: C113A (0.8 iron ions per polypeptide, no catalytic activity) [Escherichia coli]; C113S (1.3 iron ions per polypeptide, no catalytic activity) [Escherichia coli]; C119S (1.0 iron ions per polypeptide) [Escherichia coli]; C128S (2.7 iron ions per polypeptide) [Escherichia coli]; C195S (1.5 iron ions per polypeptide) [Escherichia coli]; C200A (1.5 iron ions per polypeptide, no catalytic activity) [Escherichia coli]; C200S (1.0 iron ions per polypeptide, no catalytic activity) [Escherichia coli]; C291S (0.8 iron ions per polypeptide) [Escherichia coli]; C294S (2.1 iron ions per polypeptide) [Escherichia coli]; C297A (0.3 iron ions per polypeptide, no catalytic activity) [Escherichia coli]; C297S (0.3 iron ions per polypeptide, no catalytic activity) [Escherichia coli]; C64S (1.4 iron ions per polypeptide) [Escherichia coli]
Names used: NadA [Escherichia coli]

Saunders, A.H.; Booker, S.J. Regulation of the activity of Escherichia coli quinolinate synthase by reversible disulfide-bond formation (2008), Biochemistry, 47, 8467-8469.
Organisms: Escherichia coli
Substrates and products: residues C291 and C294 of the C291XXC294XXC297 motif undergo reversible disulfide formation, which regulates the activity of the enzyme
Post-translational modification: residues C291 and C294 of the C291XXC294XXC297 motif undergo reversible disulfide formation, which regulates the activity of the enzyme. Disulfide-bond formation and reduction are effected by oxidized and reduced forms of thioredoxin, with a midpoint potential of -264 mV for the redox couple

Marinoni, I.; Nonnis, S.; Monteferrante, C.; Heathcote, P.; Haertig, E.; Boettger, L.H.; Trautwein, A.X.; Negri, A.; Albertini, A.M.; Tedeschi, G. Characterization of L-aspartate oxidase and quinolinate synthase from Bacillus subtilis (2008), FEBS J., 275, 5090-5107.
Organisms: Bacillus subtilis
Protein: isoform NadA
Substrates and products: dihydroxyacetone phosphate + iminoaspartate -> ? + H2O + phosphate
Cofactors: iron-sulfur centre (enzyme contains a [4Fe-4S]-cluster, coordinated by residues C110, C230, C320. 3.8 mol iron per mol of enzyme, 3.3 mol sulfur per mol of enzyme)
Metals and ions: Iron (enzyme contains a [4Fe-4S]-cluster, coordinated by residues C110, C230, C320. 3.8 mol iron per mol of enzyme)
Inhibitors (-): O2 (complete loss of activity upon purification of enzyme in aerobic conditions or exposure to oxygen overnight)
KM: 0.36 mM for dihydroxyacetone phosphate (25°C)
Specific activity: discontinuous enzymatic assay that couples the production of iminoaspartate by NadB with the condensation between DHAP and iminoaspartate to form quinolinic acid catalyzed by NadA. The assay is linear up to 0.25 mg of NadA, 10 microg of NadB is the lowest amount suitable to measure NadA activity, and under anaerobic conditions, NadA activity becomes independent of fumarate concentration, starting from 1 mM fumarate, but decreases at concentrations higher than 2 mM fumarate, due to inhibition of NadB by fumarate; 0.027 µmol/min/mg (25°C, presence of oxygen to reoxidize NadB in the coupled assay); 0.05 µmol/min/mg (25°C, presence of fumarate as electron acceptor for NadB in the coupled assay)
Variants: C110S (0.4 mol iron per mol of protein, no enzymic activity); C230S (0.6 mol iron per mol of protein, no enzymic activity); C259S (4.5 mol iron per mol of protein, 80% of wild-type activity); C318S (3.3 mol iron per mol of protein, 75% of wild-type activity); C318S/C320S (0.3 mol iron per mol of protein, no enzymic activity); C320S (1.5 mol iron per mol of protein, no enzymic activity); C82S (4.3 mol iron per mol of protein, activity similar to wild-type)
Subunits: trimer (3 * 41000, calculated)
Molecular weight: 41000 Da (3 * 41000, calculated); 124000 Da (gel filtration)
Cloning: expression with C-terminal His-tag
Purification: recombinant protein, complete loss of activity upon purification of enzyme in aerobic conditions or exposure to oxygen overnight

Ollagnier-de Choudens, S.; Loiseau, L.; Sanakis, Y.; Barras, F.; Fontecave, M. Quinolinate synthetase, an iron-sulfur enzyme in NAD biosynthesis (2005), FEBS Lett., 579, 3737-3743.
Organisms: Escherichia coli
Cofactors: iron-sulfur centre (protein contains 3-3.5 mol iron and 3-3.5 mol sulfur per mol. Majority of the iron is in the form of a [4Fe-4S]2+ cluster. The cluster is absolutely required for activity)
Metals and ions: Iron (protein contains 3-3.5 mol iron and 3-3.5 mol sulfur per mol)
Subunits: dimer (plus minor amount of monomer. 2 * 40000, SDS-PAGE, 2 * 39300, calculated)
Molecular weight: 39300 Da (plus minor amount of monomer. 2 * 40000, SDS-PAGE, 2 * 39300, calculated); 40000 Da (gel filtration, minor amount of protein); 80000 Da (gel filtration, major amount of protein)

Rousset, C.; Fontecave, M.; Ollagnier de Choudens, S. The [4Fe-4S] cluster of quinolinate synthase from Escherichia coli: investigation of cluster ligands (2008), FEBS Lett., 582, 2937-2944.
Organisms: Escherichia coli
Cofactors: iron-sulfur centre (protein contains 4 mol of iron and sulfur per mol)
Metals and ions: Iron (protein contains 4 mol of iron and sulfur per mol)
Variants: C113A (1 mol of iron and sulfur per mol of protein, oligomer formation); C119A (2.9 mol of iron and sulfur per mol of protein); C200A (0.9 mol of iron and sulfur per mol of protein, oligomer formation); C291A (3.9 mol of iron and sulfur per mol of protein); C291A/C294A (3.7 mol of iron and sulfur per mol of protein); C291A/C294A/C297A (0.5 mol of iron and sulfur per mol of protein); C294A (3.2 mol of iron and sulfur per mol of protein); C294A/C297A (0.6 mol of iron and sulfur per mol of protein); C297A (0.4 mol of iron and sulfur per mol of protein, oligomer formation)
Subunits: monomer (1 * 40000, SDS-PAGE, 1 * 39300, calculated)
Molecular weight: 39300 Da (1 * 40000, SDS-PAGE, 1 * 39300, calculated); 40000 Da (gel filtration)
Cloning: expression in Escherichia coli, N-terminal His-tag
Purification: recombinant protein

Cicchillo, R.M.; Tu, L.; Stromberg, J.A.; Hoffart, L.M.; Krebs, C.; Booker, S.J. Escherichia coli quinolinate synthetase does indeed harbor a [4Fe-4S] cluster (2005), J. Am. Chem. Soc., 127, 7310-7311.
Organisms: Escherichia coli
Cofactors: iron-sulfur centre (protein contains a [4Fe-4S]2+ cluster plus a small amount of a [3Fe-4S]+ cluster species. Protein contains 5 mol of iron and 2.8 mol of sulfur per mol)
Metals and ions: Iron (protein contains a [4Fe-4S]2+ cluster plus a small amount of a [3Fe-4S]+ cluster species. Protein contains 5 mol of iron and 2.8 mol of sulfur per mol)
Cloning: expression with N-terminal His-tag
Purification: recombinant protein

Sakuraba, H.; Tsuge, H.; Yoneda, K.; Katunuma, N.; Ohshima, T. Crystal structure of the NAD biosynthetic enzyme quinolinate synthase (2005), J. Biol. Chem., 280, 26645-26648.
Organisms: Pyrococcus horikoshii
Protein: nadA (O57767)
Reaction and mechanism: glycerone phosphate + iminosuccinate = pyridine-2,3-dicarboxylate + 2 H2O + phosphate (model of the catalytic state. Elimination of phosphate from dihydroxyacetone phosphate may precede the condensation reaction)
Crystal structure: in presence of substrate analogue malate. Diffraction to 2.0 A resolution. Triangular architecture composed of a 3fold repeat of three-layer alphabetaalpha sandwich folding. The active site is located at the interface of the three domains and is centered on the pseudo-3fold axis. The malate molecule is tightly held near the bottom of the active site cavity
Cloning: expression in Escherichia coli

Narayana Murthy, U.M.; Ollagnier-de-Choudens, S.; Sanakis, Y.; Abdel-Ghany, S.E.; Rousset, C.; Ye, H.; Fontecave, M.; Pilon-Smits, E.A.; Pilon, M. Characterization of Arabidopsis thaliana SufE2 and SufE3: functions in chloroplast iron-sulfur cluster assembly and Nad synthesis (2007), J. Biol. Chem., 282, 18254-18264.
Organisms: Arabidopsis thaliana
Cofactors: iron-sulfur centre (enzyme carries a higly oxygen-sensiteve [4Fe-4S] cluster at the NadA domain)
Localisation: plastid
Variants: knock-out of SufE3 is embryo-lethal
Names used: SufE3 (bifunctional enzyme, quinolinate synthase activity and stimulation of CpNifS cysteine desulfurase activity)

Schippers, J.H.; Nunes-Nesi, A.; Apetrei, R.; Hille, J.; Fernie, A.R.; Dijkwel, P.P. The Arabidopsis onset of leaf death5 mutation of quinolinate synthase affects nicotinamide adenine dinucleotide biosynthesis and causes early ageing (2008), Plant Cell, 20, 2909-2925.
Organisms: Arabidopsis thaliana
Protein: bifunctional enzyme, quinolinate synthase activity and stimulation of CpNifS cysteine desulfurase activity. Encoded by OLD5, onset of leaf death5
Variants: the old5 lesion does not affect quinolinate synthase activity but decreases the protein's cysteine desulfurase activity resulting in increased NAD steady state levels concomitant with increased activity of enzymes in the NAD salvage pathway
Names used: Old5

Michalowski, C.B.; Flachmann, R.; Loeffelhardt, W.; Bohnert, H.J. Gene nadA, encoding quinolinate synthetase, is located on the cyanelle DNA from Cyanophora paradoxa (1991), Plant Physiol., 95, 329-330.
Organisms: Cyanophora paradoxa
Protein: nadA (P31179)
Subunits: x * 36760, calculated
Molecular weight: 36760 Da (x * 36760, calculated)

Ceciliani, F.; Caramori, T.; Ronchi, S.; Tedeschi, G.; Mortarino, M.; Galizzi, A. Cloning, overexpression, and purification of Escherichia coli quinolinate synthetase (2000), Protein Expr. Purif., 18, 64-70.
Organisms: Escherichia coli
Protein: isoform NadA
Specific activity: continuous assay method; 0.6 µmol/min/mg (pH 7.0, 25°C)
Subunits: x * 38246, mass spectrometry, x * 38240, calculated
Molecular weight: 38240 Da (x * 38246, mass spectrometry, x * 38240, calculated); 38246 Da (x * 38246, mass spectrometry, x * 38240, calculated)
Purification: recombinant enzyme, purification from inclusion bodies
Application: synthesis (production of quinolinic acid from L-aspartate, dihydroxyacetone phosphate, and O2 by use of enzymes NadA and NadB)
Names used: quinolinate synthetase

Chan, A.; Clemancey, M.; Mouesca, J.M.; Amara, P.; Hamelin, O.; Latour, J.M.; Ollagnier de Choudens, S. Studies of inhibitor binding to the [4Fe-4S] cluster of quinolinate synthase (2012), Angew. Chem. Int. Ed. Engl., 51, 7711-7714.
Organisms: Escherichia coli
Cofactors: 4Fe-4S-center (inhibitor 4,5-dithiohydroxyphthalic acid coordinates to the enzyme [4Fe-4S] cluster through a differentiated iron site)
Inhibitors (-): 4,5-dithiohydroxyphthalic acid (structural analogue of the 5-hydroxy-4,5-dihydropyridine-2,3-dicarboxylic acid intermediate. Compound coordinates to the enzyme [4Fe-4S] cluster through a differentiated iron site, thus leading to the inhibition of quinolate formation. Compound is inhibitory in vitro and in vivo)
IC50: 0.007 mM for 4,5-dithiohydroxyphthalic acid (pH not specified in the publication, temperature not specified in the publication)
Names used: NadA

Soriano, E.V.; Zhang, Y.; Colabroy, K.L.; Sanders, J.M.; Settembre, E.C.; Dorrestein, P.C.; Begley, T.P.; Ealick, S.E. Active-site models for complexes of quinolinate synthase with substrates and intermediates (2013), Acta Crystallogr. Sect. D, 69, 1685-1696.
Organisms: Pyrococcus furiosus
Protein: nadA (Q8TZL3)
Metals and ions: 4Fe-4S cluster (the enzyme requires a [4Fe4S] cluster for full activity)
Subunits: homodimer
Crystal structure: both native and SeMet enzyme are crystallized using the hanging-drop vapor-diffusion method at 22°C, structure is determined at 2.8 A resolution
Cloning: expression in Escherichia coli
Names used: NadA; PfQS

Reichmann, D.; Coute, Y.; Ollagnier de Choudens, S. Dual activity of quinolinate synthase: triose phosphate isomerase and dehydration activities play together to form quinolinate (2015), Biochemistry, 54, 6443-6446.
Organisms: Escherichia coli K-12, Thermotoga maritima
Protein: nadA (P11458) (gene nadA) [Escherichia coli K-12]; nadA (Q9X1X7) (gene nadA) [Thermotoga maritima]
Reaction and mechanism: glycerone phosphate + iminosuccinate = pyridine-2,3-dicarboxylate + 2 H2O + phosphate (reaction mechanism with an early release of phosphate from dihydroxyacetone phosphate, that only, not glycerol 3-phosphate, can condense with iminoaspartate to form quinolinate. The NadA three-dimensional structure shows that there is no room in the active site to accommodate a condensation product on which the phosphate group from dihydroxyacetone phosphate is still present, overview. The enzyme has a triose phosphate isomerase activity catalyzing the reversible isomerization of glycerol 3-phosphate into dihydroxyacetone phosphate in an Fe/S-dependent manner) [Escherichia coli K-12, Thermotoga maritima]
Natural substrates and products: glycerone phosphate + iminosuccinate -> pyridine-2,3-dicarboxylate + 2 H2O + phosphate [Escherichia coli K-12, Thermotoga maritima]
Substrates and products: the enzyme has a triose phosphate isomerase activity catalyzing the reversible isomerization of glycerol 3-phosphate into dihydroxyacetone phosphate in an Fe/S-dependent manner. Only dihydroxyacetone phosphate can then condense with iminoaspartate to form quinolinate. If glycerol 3-phosphate is not converted to dihydroxyacetone phosphate no quinolinate can be produced. The enzyme as triose phosphate isomerase is more efficient in the direction of dihydroxyacetone phosphate production [Escherichia coli K-12, Thermotoga maritima]
Metals and ions: Fe2+ (an [4Fe-4S] cluster-containing enzyme) [Escherichia coli K-12, Thermotoga maritima]; [4Fe-4S] cluster (an [4Fe-4S] cluster-containing enzyme. The Fe/S cluster of NadA (both Fe4S4 and Fe2S2) might play a significant structural role in NadA that could affect the triose phosphate isomerase activity) [Escherichia coli K-12, Thermotoga maritima]
Inhibitors (-): Phosphoglycolic acid (significantly inhibits the enzyme's triose phosphate isomerase activity at 1 mM) [Escherichia coli K-12, Thermotoga maritima]
Function: physiological function (quinolinate synthase is an [4Fe-4S] cluster-containing dehydrating enzyme involved in synthesis of quinolinic acid, the universal precursor of the essential coenzyme nicotinamide adenine dinucleotide) [Escherichia coli K-12, Thermotoga maritima]
pH optimum: 7.5 (assay at) [Escherichia coli K-12, Thermotoga maritima]
Temperature optimum: 37 °C (assay at) [Escherichia coli K-12, Thermotoga maritima]
Application: drug development (te enzyme is required for the biosynthesis of NAD. Besides the de novo pathway for NAD synthesis, a salvage pathway exists in some organisms allowing NAD to be recycled from nicotinic acid and nicotinamide. Some pathogens such as Mycobacterium leprae and Helicobacter pylori lack this salvage pathway. The different pathways for quinolinate biosynthesis in most prokaryotes and eukaryotes, combined with the fact that the salvage pathway is absent in some pathogenic microorganisms, make enzyme NadA an ideal target in the search for specific antibacterial drugs) [Escherichia coli K-12, Thermotoga maritima]
Names used: NadA [Escherichia coli K-12, Thermotoga maritima]

Cherrier, M.V.; Chan, A.; Darnault, C.; Reichmann, D.; Amara, P.; Ollagnier de Choudens, S.; Fontecilla-Camps, J.C. The crystal structure of Fe4S4 quinolinate synthase unravels an enzymatic dehydration mechanism that uses tyrosine and a hydrolase-type triad (2014), J. Am. Chem. Soc., 136, 5253-5256.
Organisms: Thermotoga maritima, Thermotoga maritima MSB8 / DSM 3109 / ATCC 43589
Protein: nadA (Q9X1X7) (gene nadA) [Thermotoga maritima, Thermotoga maritima MSB8 / DSM 3109 / ATCC 43589]
Reaction and mechanism: glycerone phosphate + iminosuccinate = pyridine-2,3-dicarboxylate + 2 H2O + phosphate (the presence of the Fe4S4 cluster generates an internal tunnel and a cavity to bind the substrate and and dehydrate it, which is initiated by the conserved residue Tyr21. Tyr21 is close to a conserved Thr-His-Glu. All of these residues are essential for activity and Tyr21 deprotonation, to form the reactive nucleophilic phenoxide anion, is mediated by the triad. NadA displays a dehydration mechanism significantly different from the one found in archetypical dehydratases such as aconitase, which use a serine residue deprotonated by an oxyanion hole) [Thermotoga maritima]
Natural substrates and products: glycerone phosphate + iminosuccinate -> pyridine-2,3-dicarboxylate + 2 H2O + phosphate [Thermotoga maritima, Thermotoga maritima MSB8 / DSM 3109 / ATCC 43589]
Metals and ions: Fe2+ ([4Fe-4S] cluster-containing enzyme) [Thermotoga maritima]; [4Fe-4S] cluster (the presence of the [4Fe-4S] cluster generates an internal tunnel and a cavity) [Thermotoga maritima]
Function: physiological function (quinolinate synthase is a Fe4S4 cluster-containing dehydrating enzyme involved in the synthesis of quinolinic acid, the universal precursor of the essential nicotinamide adenine dinucleotide coenzyme) [Thermotoga maritima]
Names used: Fe4S4 quinolinate synthase [Thermotoga maritima]; NadA [Thermotoga maritima]

Esakova, O.A.; Silakov, A.; Grove, T.L.; Saunders, A.H.; McLaughlin, M.I.; Yennawar, N.H.; Booker, S.J. Structure of quinolinate synthase from Pyrococcus horikoshii in the presence of its product, quinolinic acid (2016), J. Am. Chem. Soc., 138, 7224-7227.
Organisms: Pyrococcus horikoshii
Natural substrates and products: glycerone phosphate + iminosuccinate -> pyridine-2,3-dicarboxylate + 2 H2O + phosphate
Substrates and products: glycerone phosphate + iminosuccinate -> pyridine-2,3-dicarboxylate + 2 H2O + phosphate (condensation of dihydroxyacetone phosphate (DHAP) and aspartate-enamine by the action of quinolinate synthase, NadA)
Cofactors: [4Fe-4S]-center (NadA contains a [4Fe-4S] cluster cofactor with a unique, non-cysteinyl-ligated, iron ion (Fea), which binds the hydroxyl group of a postulated intermediate in the last step of the reaction to facilitate a dehydration. N1 and the C7 carboxylate group of quinolinate ligate to Fea in a bidentate fashion placing the C5 hydroxyl group of the postulated final intermediate distal to Fea and virtually incapable of coordinating to it)
Metals and ions: Fe2+ (an [4Fe-4S] cluster-containing enzyme)
Function: three strictly conserved amino acids, Glu198, Tyr109, and Tyr23, are in close proximity to the bound product. Substitution of these amino acids with Gln, Phe, and Phe, respectively, leads to complete loss of activity; physiological function (quinolinate synthase is involved in synthesis of quinolinic acid, the universal precursor of the essential coenzyme nicotinamide adenine dinucleotide)
Variants: E198Q (site-directed mutagenesis, inactive mutant); three strictly conserved amino acids, Glu198, Tyr109, and Tyr23, are in close proximity to the bound product. Substitution of these amino acids with Gln, Phe, and Phe, respectively, leads to complete loss of activity; Y109F (site-directed mutagenesis, inactive mutant); Y23F (site-directed mutagenesis, inactive mutant)
Names used: NadA

Fenwick, M.K.; Ealick, S.E. Crystal structures of the iron-sulfur cluster-dependent quinolinate synthase in complex with dihydroxyacetone phosphate, iminoaspartate analogues, and quinolinate (2016), Biochemistry, 55, 4135-4139 .
Organisms: Pyrococcus horikoshii, Pyrococcus horikoshii DSM 12428
Protein: nadA (O57767) [Pyrococcus horikoshii, Pyrococcus horikoshii DSM 12428]
Cofactors: [4Fe-4S]-center (substrate dihydroxyacetone phosphate chelates the cluster) [Pyrococcus horikoshii]
Crystal structure: structures of NadA in complex with dihydroxyacetone phosphate, iminoaspartate analogues, and quinolinate. Dihydroxyacetone phosphate adopts a nearly planar conformation and chelates the [4Fe-4S] cluster via its keto and hydroxyl groups. The cluster may act as a Lewis acid in enediolate formation, like zinc in class II aldolases [Pyrococcus horikoshii]
Names used: NadA [Pyrococcus horikoshii]

Saez Cabodevilla, J.; Volbeda, A.; Hamelin, O.; Latour, J.M.; Gigarel, O.; Clemancey, M.; Darnault, C.; Reichmann, D.; Amara, P.; Fontecilla-Camps, J.C.; Ollagnier de Choudens, S. Design of specific inhibitors of quinolinate synthase based on [4Fe-4S] cluster coordination (2019), Chem. Commun. (Camb.), 55, 3725-3728 .
Organisms: Escherichia coli, Escherichia coli K12, Thermotoga maritima, Thermotoga maritima DSM 3109
Protein: nadA (P11458) [Escherichia coli, Escherichia coli K12]; nadA (Q9X1X7) [Thermotoga maritima, Thermotoga maritima DSM 3109]
Cofactors: [4Fe-4S]-center (inhibitors 4-mercaptophthalic acid, 6-mercaptopyridine-2,3-dicarboxylic acid and 5-mercaptopyrazine-2,3-dicarboxylic acid bind to the catalytic iron site of the [4Fe-4S] cluster through their thiolate) [Escherichia coli]
Inhibitors (-): 4-mercaptophthalic acid [Escherichia coli, Thermotoga maritima]; 5-mercaptopyrazine-2,3-dicarboxylic acid [Escherichia coli, Thermotoga maritima]; 6-mercaptopyridine-2,3-dicarboxylic acid [Escherichia coli, Thermotoga maritima]
IC50: 0.013 mM for 4-mercaptophthalic acid (pH not specified in the publication, temperature not specified in the publication) [Escherichia coli]; 0.032 mM for 5-mercaptopyrazine-2,3-dicarboxylic acid (pH not specified in the publication, temperature not specified in the publication) [Escherichia coli]; 0.04 mM for 6-mercaptopyridine-2,3-dicarboxylic acid (pH not specified in the publication, temperature not specified in the publication) [Escherichia coli]
Variants: Y21F/K219R (crystallization data with inhibitors) [Thermotoga maritima]
Crystal structure: structures of complexes of the Y21F/K219R variant with 4-mercaptophthalic acid, 6-mercaptopyridine-2,3-dicarboxylic acid and 5-mercaptopyrazine-2,3-dicarboxylic acid, at 1.64 A, 1.9 A and 2.1 A resolution, respectively. The carboxylate groups of the inhibitors interact with active site amino acids of His19 and Ser36 (domain 1), Ser124 (domain 2) and His193 and Thr210 (domain 3), and all molecules bind to one iron of the cluster with their thiolate moiety [Thermotoga maritima]
Names used: NadA [Thermotoga maritima, Escherichia coli]; TM_1644 [Thermotoga maritima]

Volbeda, A.; Darnault, C.; Renoux, O.; Reichmann, D.; Amara, P.; Ollagnier de Choudens, S.; Fontecilla-Camps, J.C. Crystal Structures of quinolinate synthase in complex with a substrate analogue, the condensation intermediate, and substrate-derived product (2016), J. Am. Chem. Soc., 138, 11802-11809 .
Organisms: Thermotoga maritima, Thermotoga maritima DSM 3109
Protein: nadA (Q9X1X7) [Thermotoga maritima, Thermotoga maritima DSM 3109]
Variants: K219R (mutant is able to bind citrate) [Thermotoga maritima]; K219R/Y107F (crystallization data. The mutated protein is unable to catalyze the aldo-keto isomerization and/or cyclization of the first intermediate resulting from the condensation of dihydroxyacetone phosphate with iminoaspartate that ultimately leads to quinolinic acid formation) [Thermotoga maritima]; K219R/Y21F (crystallization data) [Thermotoga maritima]; Y21F (mutant is able to bind citrate) [Thermotoga maritima]
Crystal structure: mutant K219R/Y107F in complex with the first intermediate resulting from the condensation of dihydroxyacetone phosphate with iminoaspartate and the dihydroxyacetone phosphate analogue phosphoglycolohydroxamate, and mutant K219R/Y21F in complex with quinolinic acid. Phosphoglycolohydroxamate binds to NadA with its phosphate group at the site where the carboxylate groups of the first intermediate also bind [Thermotoga maritima]
Names used: NadA [Thermotoga maritima]